SynGO synapse annotation of Vapb
Organism: Rattus norvegicus
Type: Gene Ontology causal activity model
Rationale: vesicle-associated membrane protein-associated protein B (VAPB) is a known ER protein (PMID:26899735). Figure 1: SIM super-resolution microscopy of cultured rat hippocampal neurons showed VAPB localized to the presynaptic compartment (identified by immunostaining for axons with phosphorylated NFH and synaptophysin). Figure 1e: VAPB and PTPIP51 are present in synaptoneurosome biochemical fractions prepared from rat brain.. Experimental description: M&M: "Hippocampal neurons were obtained from embryonic day 18 rat embryos and cultured in Neurobasal medium ..." antibody: "Rabbit and rat antibodies to VAPB and PTPIP51 were as described [9]. PMID:22131369 Rabbit anti-PTPIP51 and chicken anti-MAP 2 were from Gentex."
Gene products: Vapb

Annotated activities:
1. activity of Vapb [PMID 30841933]
   occurs in: endoplasmic reticulum (part of presynapse (part of glutamatergic synapse (part of hippocampal formation))) [PMID 30841933]
2. activity of Vapb [PMID 30841933]
   occurs in: endoplasmic reticulum (part of presynapse) [PMID 30841933]